Schematic depiction of the association between the platinum distribution in tumor cells and platinum resistance in ovarian cancer
Platinum-resistant ovarian cancer: From mechanisms to treatment strategies. He Li, et al. Genes Dis. 2026 Mar;13(2). PMC12688694, F2

Schematic depiction of the association between the platinum distribution in tumor cells and platinum resistance in ovarian cancer. Low expression of CTR1 or high expression of CTR2 leads to impaired cisplatin uptake. Partial cisplatin taken up via CTR1 are transferred to ATOX1. Increased intracellular cisplatin induces the expression of ATOX1. ATOX1 can induce the polyubiquitination and down-regulation of CTR1, leading to reduced cisplatin uptake. Besides, ATOX1 transfers cisplatin to ATP7A/B and ATP11B in the secretory pathway, which leads to the sequestration and extrusion of cisplatin in vesicular compartments. Intriguingly, exposure to platinum agents promotes the entry of ATOX1 into the nucleus to increase the transcription of MDC1, thereby promoting DNA damage repair. Moreover, GSH and MTs can bind to cisplatin, leading to its inactivation

Candidate Homo sapiens genes, from OCR of the figure and alias matching: ATOX1, MDC1, ATP7A
